Inward Rectifier K+ Channel (IRK-C)
Organism: Homo sapiens
Source: TCDB, family

Members (13):
- KCNJ1, KCNJ10, KCNJ11, KCNJ12, KCNJ13, KCNJ16, KCNJ2, KCNJ3, KCNJ4, KCNJ5, KCNJ6, KCNJ8, KCNJ9